Reaction: H2O + 2-Hydroxy-3-keto-5-methylthiopentenyl-1-phosphate <-> Phosphate + 1,2-Dihydroxy-5-(methylthio)pent-1-en-3-one (SABIO-RK)
Pathways: Cysteine and methionine metabolism; Metabolic pathways
KEGG Reaction: R07394